LINC01333 (Homo sapiens): relations recorded in Comparative Toxicogenomics Database

LINC01333 is affected by sodium arsenite [PMID 29301061].